UDP-2-acetamido-4-(D-alanylamino)-2,4,6-trideoxy-alpha-D-mannopyranose + H2O <=> 2-Acetamido-4-(D-alanylamino)-2,4,6-trideoxy-D-mannopyranose + UDP
KEGG reaction R12559

Equation:
UDP-2-acetamido-4-(D-alanylamino)-2,4,6-trideoxy-alpha-D-mannopyranose + H2O <=> 2-Acetamido-4-(D-alanylamino)-2,4,6-trideoxy-D-mannopyranose + UDP

Compounds:
* H2O (C00001, H2O)
* UDP (C00015, C9H14N2O12P2)
* UDP-2-acetamido-4-(D-alanylamino)-2,4,6-trideoxy-alpha-D-mannopyranose (C22248, C20H33N5O16P2)
* 2-Acetamido-4-(D-alanylamino)-2,4,6-trideoxy-D-mannopyranose (C22249, C11H21N3O5)

Substrate-product pairs:
* UDP / UDP-2-acetamido-4-(D-alanylamino)-2,4,6-trideoxy-alpha-D-mannopyranose (RC00005)
* UDP-2-acetamido-4-(D-alanylamino)-2,4,6-trideoxy-alpha-D-mannopyranose / 2-Acetamido-4-(D-alanylamino)-2,4,6-trideoxy-D-mannopyranose (RC00078)

Pathways:
* Biosynthesis of various nucleotide sugars (map00541)
* Metabolic pathways (map01100)
* Biosynthesis of nucleotide sugars (map01250)

Modules:
* CMP-Leg5Ac7Ala biosynthesis, UDP-GlcNAc => CMP-Leg5Ac7Ala (M01012)

Enzymes:
* (EC 3.6.1.-)

Orthologs:
* UDP-2,4-diacetamido-2,4,6-trideoxy-beta-L-gulopyranose hydrolase / UDP-2-acetamido-4-(D-alanylamino)-2,4,6-trideoxy-alpha-D-mannopyranose hydrolase (elg6, lea6, K24283)

Comment:
* UDP-2-acetamido-4-(D-alanylamino)-2,4,6-trideoxy-alpha-D-mannopyranose hydrolase

References:
* Li X et al. Structural and genetic characterization of the O-antigen of Escherichia coli O161 containing a derivative of a higher acidic diamino sugar, legionaminic acid. Carbohydr Res 345:1581-7 (2010) PMID:20510395
